Text mining of the figure suggests these Homo sapiens genes: FGF10, MYF5, MSC, BMP4, PDGFRA, FGFR2, TG, LPL
Text mining of the figure suggests these Mus musculus genes: Fgf10, Myf5, Msc, Bmp4, Pdgfra, Mir327, Fgfr2, fa, Tg, Lpl

Caption: The role of FGF10 in white and Beige adipocyte development. (A) FGF10-stimulated activation of the Ras/MAPK pathway induces proliferation of white preadipocytes via cyclin D2-dependent phosphorylation of p130. (B) Bone morphogenic protein 4 (BMP4), acting downstream of FGF10, is known to regulate FGF10-mediated bud outgrowth during branching morphogenesis of the developing lung, thus contributing to controlling bud size. In adipogenesis, BMP4 stimulates commitment of pluripotent stem cells toward the white adipocyte lineage. However, whether a dynamic interplay between FGF10 and BMP4 occurs in adipogenesis, similar to that seen in embryonic lung development, remains to be elucidated. (C) FGF10 is part of a miRNA-327-regulated autocrine loop that stimulates development of Beige adipocytes from Pdgfrα+ white preadipocytes. However, Beige adipocytes are also thought to arise from mature white adipocytes via β-3 adrenergic stimulation, cold exposure, and chronic PPAR-γ induction. (D) FGF10, via a number of signaling routes, activates downstream PPAR-γ, which in turn induces white adipocyte differentiation. (E) FGF10 overexpression in intramuscular adipocytes enhanced the expression of lipoprotein lipase (LPL) and LPL-induced lipid accumulation, suggesting a possible role for FGF10 in regulating adipocyte metabolism. However, LPL is also known to be regulated by PPAR-γ, and thus whether FGF10 would target LPL directly or via PPAR-γ to exert its effects in adipocyte metabolism remains to be determined.
Paper: FGF10 and Lipofibroblasts in Lung Homeostasis and Disease: Insights Gained From the Adipocytes. Yu-Qing Lv, et al. Front Cell Dev Biol. 2021;9:645400. PMC8189177, F1
Pathway figure: FGF10 and Lipofibroblasts in Lung Homeostasis and Disease: Insights Gained From the Adipocytes
